N(tele)-phospho-L-histidyl-[protein] (cpd42071) in ModelSEED biochemistry

Formed in:
- ATP + L-histidyl-[protein] <=> ADP + H+ + N(tele)-phospho-L-histidyl-[protein] (rxn48715)
Consumed in:
- H2O + N(tele)-phospho-L-histidyl-[protein] <=> Phosphate + L-histidyl-[protein] (rxn52534)